MNXR114949: taxadiene 5alpha-hydroxylase

Reaction: taxa-4(20),11-dien-5alpha-ol + an oxidized flavin + H2O = taxa-4(5),11(12)-diene + a reduced flavin + O2
Not balanced or not checked.
Compounds:
- taxa-4(20),11-dien-5alpha-ol (MNXM1295; chebi:30038), C20H32O, charge 0, SMILES C=C1[C@H]2C[C@@H]3CCC(C)=C(CC[C@]2(C)CC[C@@H]1O)C3(C)C
- an oxidized flavin (MNXM729100; chebi:60531), C12H8N4O2*, charge -1, SMILES [*]N1C2=CC(C)=C(C)C=C2N=C2C(=O)[N-]C(=O)N=C21
- H2O (WATER; mnx:WATER), H2O, charge 0, SMILES [H]O[H]
- taxa-4(5),11(12)-diene (MNXM1780; chebi:30037), C20H32, charge 0, SMILES CC1=CCC[C@@]2(C)CCC3=C(C)CC[C@@H](C[C@H]12)C3(C)C
- a reduced flavin (MNXM728238; chebi:62787), C12H11N4O2*, charge 0, SMILES [*]N1C2=CC(C)=C(C)C=C2NC2=C1NC(=O)NC2=O
- O2 (MNXM735438; chebi:15379), O2, charge 0, SMILES O=O
EC numbers: 1.14.14.176 (taxadiene 5alpha-hydroxylase)

The same reaction in each source database:
- MetaCyc 1.14.99.37-RXN: taxa-4,11-diene + dioxygen + a reduced [NADPH-hemoprotein reductase] => taxa-4(20),11-dien-5alpha-ol + H2O + an oxidized [NADPH-hemoprotein reductase]
